Chondroitin 6-sulfate (cpd11717) in ModelSEED biochemistry

formula C14H19NO14R2S, charge -2, mass 461.0

Synonyms: Chondroitin 6'-sulfate; Chondroitin sulfate C; chondroitin 6'-sulfate

KEGG C00635, G02465, G06891

Formed in:
- 3-phosphoadenylylsulfate + Chondroitin <=> Adenosine 3-5-bisphosphate + H+ + Chondroitin 6-sulfate (rxn06115, EC 2.8.2.17, 2.8.2.33)
- H+ [outside] + Chondroitin 6-sulfate [outside] <=> H+ [inside] + Chondroitin 6-sulfate [inside] (rxn12614)
- 3-phosphoadenylylsulfate + chondroitin beta-D-glucuronate <=> Adenosine 3-5-bisphosphate + 2 H+ + Chondroitin 6-sulfate (rxn48663)